Reaction: Unknown = Laminarin + H2O
Not balanced or not checked.

The same reaction in each source database:
- SABIO-RK: H2O + Laminarin = Unknown

Names: glucan endo-1,3-beta-D-glucosidase; glucan 1,3-beta-glucosidase; licheninase; glucan endo-1,6-beta-glucosidase
EC numbers: 3.2.1.39 (glucan endo-1,3-beta-D-glucosidase); 3.2.1.58 (glucan 1,3-beta-glucosidase); 3.2.1.73 (licheninase); 3.2.1.75 (glucan endo-1,6-beta-glucosidase)
Source identifiers: SABIO-RK 10429
MetaNetX MNXR129709
